Biosynthesis of unsaturated fatty acids
Source: KEGG, through Pathway Commons. Organism: Saccharomyces cerevisiae.
These relations were computed from reaction records, so a cited paper may support only one of the underlying steps.

Relations between its molecules:
acceptor is used to produce hydrogen donor, stearoyl-CoA.
coenzyme A is used to produce palmitoyl-CoA [PMID 7711730, 10548543, 17379924, 17681178]; malonyl-CoA.
gamma-linolenoyl-CoA is used to produce coenzyme A [PMID 8609415, 9732298, 10970790, 17168669]; gamma-linolenic acid.
arachidonoyl-CoA is used to produce coenzyme A [PMID 10970790, 12371743, 12925777, 14636670, 19635840, 20038752 and 4 more]; arachidonic acid.
palmitoyl-CoA is used to produce coenzyme A [PMID 9344464, 9691089, 11356169, 11790793, 14517221, 14711372 and 7 more]; 3-Oxostearoyl-[acp], hexadecanoic acid, holo-[acyl-carrier protein]; 3-oxooctadecanoyl-CoA [PMID 19505953, 20937905, 21959040].
icosanoyl-CoA is used to produce coenzyme A [PMID 19826053]; arachidic acid.
linoleoyl-CoA is used to produce coenzyme A, linoleic acid.
malonyl-CoA is used to produce coenzyme A [PMID 1834642, 5411545, 8609415, 8832760, 9704073, 9732298 and 15 more]; 3-oxooctadecanoyl-CoA [PMID 19505953, 20937905, 21959040].
oleoyl-CoA is used to produce coenzyme A, ferrocytochrome b5, hydrogen donor, oleic acid, stearoyl-CoA.
stearoyl-CoA is used to produce (2E)-Octadecenoyl-[acp], acceptor, coenzyme A, octadecanoic acid, trans-2-octadecenoyl-CoA; ferricytochrome b5, oleoyl-CoA [PMID 7909540, 10229681, 15610069, 15907797].
FAD is used to produce (2E,6Z,9Z,12Z,15Z,18Z)-Tetracosahexa-2,6,9,12,15,18-enoyl-CoA, (2E,6Z,9Z,12Z,15Z,18Z,21Z)-Tetracosahepta-2,6,9,12,15,18,21-enoyl-CoA.
ferrocytochrome b5 is used to produce ferricytochrome b5, oleoyl-CoA [PMID 7909540, 10229681, 15610069, 15907797].
Each of carboxyacetyl-[acyl-carrier protein], palmitoyl-[acyl-carrier protein] is used to produce 3-Oxostearoyl-[acp], holo-[acyl-carrier protein].
hydrogen donor is used to produce acceptor, oleoyl-CoA.
ferricytochrome b5 is used to produce ferrocytochrome b5, stearoyl-CoA.
holo-[acyl-carrier protein] is used to produce carboxyacetyl-[acyl-carrier protein], palmitoyl-CoA, palmitoyl-[acyl-carrier protein].
all-cis-icosa-8,11,14-trienoyl-CoA is used to produce all-cis-icosa-8,11,14-trienoic acid, coenzyme A.
trans-2-octadecenoyl-CoA is used to produce stearoyl-CoA [PMID 12482854]; 3-hydroxyoctadecanoyl-CoA.
3-oxooctadecanoyl-CoA is used to produce malonyl-CoA, palmitoyl-CoA; 3-hydroxyoctadecanoyl-CoA [PMID 8075637, 12482854].
3-hydroxyoctadecanoyl-CoA is used to produce 3-oxooctadecanoyl-CoA, trans-2-octadecenoyl-CoA.
alpha-linolenoyl-CoA is used to produce alpha-linolenic acid, coenzyme A.
(5Z,8Z,11Z,14Z,17Z)-icosapentaenoyl-CoA is used to produce coenzyme A [PMID 8832760, 12323085, 12323090, 14636670, 20655949]; all-cis-5,8,11,14,17-icosapentaenoic acid.
(6Z,9Z,12Z,15Z,18Z,21Z)-tetracosahexaenoyl-CoA is used to produce (2E,6Z,9Z,12Z,15Z,18Z,21Z)-Tetracosahepta-2,6,9,12,15,18,21-enoyl-CoA.
(6Z,9Z,12Z,15Z,18Z)-tetracosapentaenoyl-CoA is used to produce (2E,6Z,9Z,12Z,15Z,18Z)-Tetracosahexa-2,6,9,12,15,18-enoyl-CoA.
(4Z,7Z,10Z,13Z,16Z,19Z)-docosahexaenoyl-CoA is used to produce all-cis-docosa-4,7,10,13,16,19-hexaenoic acid, coenzyme A [PMID 12897190, 18538142].
3-Oxostearoyl-[acp] is used to produce 3-Hydroxyoctadecanoyl-[acp], carboxyacetyl-[acyl-carrier protein], palmitoyl-CoA, palmitoyl-[acyl-carrier protein].
3-Hydroxyoctadecanoyl-[acp] is used to produce (2E)-Octadecenoyl-[acp], 3-Oxostearoyl-[acp].
(2E)-Octadecenoyl-[acp] is used to produce 3-Hydroxyoctadecanoyl-[acp], stearoyl-CoA.
(2E,6Z,9Z,12Z,15Z,18Z,21Z)-Tetracosahepta-2,6,9,12,15,18,21-enoyl-CoA is used to produce (6Z,9Z,12Z,15Z,18Z,21Z)-tetracosahexaenoyl-CoA, FAD.
(2E,6Z,9Z,12Z,15Z,18Z)-Tetracosahexa-2,6,9,12,15,18-enoyl-CoA is used to produce (6Z,9Z,12Z,15Z,18Z)-tetracosapentaenoyl-CoA, FAD.
acceptor reacts with oleoyl-CoA.
coenzyme A reacts with 3-oxooctadecanoyl-CoA, carbon dioxide.
palmitoyl-CoA reacts with malonyl-CoA [PMID 19505953, 20937905, 21959040]; carboxyacetyl-[acyl-carrier protein], palmitoyl-[acyl-carrier protein].
oleoyl-CoA reacts with ferricytochrome b5.
stearoyl-CoA reacts with ferrocytochrome b5 [PMID 7909540, 10229681, 15610069, 15907797]; hydrogen donor.
FAD reacts with (6Z,9Z,12Z,15Z,18Z)-tetracosapentaenoyl-CoA, (6Z,9Z,12Z,15Z,18Z,21Z)-tetracosahexaenoyl-CoA.
carbon dioxide reacts with 3-Oxostearoyl-[acp], 3-oxooctadecanoyl-CoA, holo-[acyl-carrier protein].
carboxyacetyl-[acyl-carrier protein] reacts with palmitoyl-[acyl-carrier protein].
holo-[acyl-carrier protein] reacts with 3-Oxostearoyl-[acp].

Genes (0): 
Small molecules (43): (2E)-Octadecenoyl-[acp]; (2E,6Z,9Z,12Z,15Z,18Z)-Tetracosahexa-2,6,9,12,15,18-enoyl-CoA; (2E,6Z,9Z,12Z,15Z,18Z,21Z)-Tetracosahepta-2,6,9,12,15,18,21-enoyl-CoA; (4Z,7Z,10Z,13Z,16Z,19Z)-docosahexaenoyl-CoA; (5Z,8Z,11Z,14Z,17Z)-icosapentaenoyl-CoA; (6Z,9Z,12Z,15Z,18Z)-tetracosapentaenoyl-CoA; (6Z,9Z,12Z,15Z,18Z,21Z)-tetracosahexaenoyl-CoA; 3-Hydroxyoctadecanoyl-[acp]; 3-Oxostearoyl-[acp]; 3-hydroxyoctadecanoyl-CoA; 3-oxooctadecanoyl-CoA; FAD; acceptor; all-cis-5,8,11,14,17-icosapentaenoic acid; all-cis-docosa-4,7,10,13,16,19-hexaenoic acid; all-cis-icosa-8,11,14-trienoic acid; all-cis-icosa-8,11,14-trienoyl-CoA; alpha-linolenic acid; alpha-linolenoyl-CoA; arachidic acid; arachidonic acid; arachidonoyl-CoA; carbon dioxide; carboxyacetyl-[acyl-carrier protein]; coenzyme A; ferricytochrome b5; ferrocytochrome b5; gamma-linolenic acid; gamma-linolenoyl-CoA; hexadecanoic acid; holo-[acyl-carrier protein]; hydrogen donor; icosanoyl-CoA; linoleic acid; linoleoyl-CoA; malonyl-CoA; octadecanoic acid; oleic acid; oleoyl-CoA; palmitoyl-CoA; palmitoyl-[acyl-carrier protein]; stearoyl-CoA; trans-2-octadecenoyl-CoA